PTH (parathyroid hormone)
Signalling relations curated in SPIKE. Organism: Homo sapiens.

Upstream: APEX1 inhibits (-) PTH by transcription regulation [Bhakat 2003, PMID 14633989]
Interacts with: FEZ1 (IP) [PMID 16169070]; BAG6 (IP) [PMID 16169070, 16713569]